Possible Mus musculus genes, matched automatically to the figure's text: Comp, Cat, gs, Gs

Caption: Axin accelerates the β-catenin reaction when competing substrates are present.(A) Prediction for the effect of Axin on pS45-β-catenin phosphorylation when a competing substrate is present. When a competitor is present at saturating concentrations and pS45-β-catenin is present at subsaturating concentrations, the competitor forms a complex with GSK3β and inhibits the reaction with pS45-β-catenin. Axin disrupts the interaction of GSK3β with the competitor, preventing buildup of the GSK3β•competitor complex. Using a Michaelis-Menten model with a pS133-CREB127-135 competitive inhibitor present at 1 μM concentration (), we predict that Axin should produce a 15-fold increase on the β-catenin phosphorylation rate in the presence of pS133-CREB127-135, much larger than the 3-fold increase in the absence of competitor. A similar analysis with pS657-GS634-666 as the competitor predicts an 8-fold increase in β-catenin (); the predicted effect is smaller than for CREB because the KM of GSK3β for GS is larger () and 1 μM GS is not fully saturating. (B) β-catenin phosphorylation rates (Vobs) measured at 20 nM GSK3β and 50 nM pS45-β-catenin (subsaturating) in the presence and absence of 500 nM miniAxin with either no competitor, 1 μM pS133-CREB127-135, or 1 μM pS657-GS634-666. Values are mean ± SD for at least 3 measurements. In the absence of competitor, Axin produces a 3-fold rate increase. In the presence of CREB or GS competitors, Axin produces 20-fold or 8-fold rate increases, respectively, similar to the predicted values.
Paper: The scaffold protein Axin promotes signaling specificity within the Wnt pathway by suppressing competing kinase reactions. Maire Gavagan, et al. Cell Syst. ;10(6):515-525.e5. PMC8078012, F4
Pathway figure: Scaffold protein Axin promotes signaling specificity within the Wnt pathway by suppressing competing kinase reactions
